Nfe2l2 (MGI:MGI:108420)
GO-CAM causal activity model. Organism: Mus musculus.

Annotated activities:
- Nfe2l2 has DNA binding [direct assay: PMID 14517290]
- Nfe2l2 has DNA-binding transcription factor activity [direct assay: PMID 14517290]
- Nfe2l2 acts causally upstream of or within regulation of DNA-templated transcription [direct assay: PMID 12220541]
- Nfe2l2 acts causally upstream of or within regulation of embryonic development [genetic interaction: PMID 15087497]
- Nfe2l2 acts causally upstream of or within cellular response to xenobiotic stimulus [mutant phenotype: PMID 24486487]
- Nfe2l2 acts causally upstream of or within positive regulation of transcription by RNA polymerase II [mutant phenotype: PMID 24462598]
- Nfe2l2 acts causally upstream of or within positive regulation of DNA-templated transcription [genetic interaction: PMID 15087497]
- Nfe2l2 acts causally upstream of or within cellular response to copper ion [mutant phenotype: PMID 24462598]
- Nfe2l2 acts causally upstream of or within endoplasmic reticulum unfolded protein response [direct assay: PMID 14517290]
- Nfe2l2 acts causally upstream of or within inflammatory response [mutant phenotype: PMID 24486487]
- Nfe2l2 acts causally upstream of or within cellular response to oxidative stress [mutant phenotype: PMID 20978266]
- Nfe2l2 has protein binding; input Keap1 [physical interaction: PMID 12193649]
- Nfe2l2 has protein binding; input Ncor2 [physical interaction: PMID 15870285]
- Nfe2l2 has protein binding; input Eif2ak3 [physical interaction: PMID 14517290]
Other statements:
- Nfe2l2 (located in cytoplasm) [physical interaction: PMID 14517290]
- Nfe2l2 (located in nucleus) [direct assay: PMID 15870285]